EC 3.4.21.60: Scutelarin (BRENDA)
Reaction: selective cleavage of Arg-/-Thr and Arg-/-Ile in prothrombin to form thrombin and two inactive fragments
Class: Hydrolases > Acting on peptide bonds (peptidases) > Serine endopeptidases
Synonyms: Taipan activator, Proteinase, Oxyuranus scutellatus prothrombin-activating, EC 3.4.99.28, prothrombin activator, scuterin, Lopap, pseutarin C, cotiaractivase, cotiarinase, ecarin

Protein:
- Oxyuranus scutellatus, Lonomia obliqua, Bothrops cotiara, Homo sapiens [Monteiro 2000, Doorty 1997, Chen 2004, Fritzen 2005, Senis 2006, Kitano 2013, Pomowski 2014]
- Taipan snake; Oxyuranus scutellatus [Speijer 1986]
- Taipan snake; scutellatus; Oxyuranus scutellatus [Walker 1980]
- similar enzymes from: Pseudonaja textilis textilis, Oxyuranus microlepidotus, Demansia nuchalis affinis [Speijer 1986]
- Q56VR3; Pseudonaja textilis [Filippovich 2005, Rao 2004]
- Q5ECE3; Lonomia obliqua [Reis 2006]
- Q90495; Echis carinatus [Loevgren 2013]

Natural substrates and products:
- enzyme acts on cell survival, regulating the expression of molecules as NO and avoiding cell death. Enzyme triggers release of interleukin 8, inhibits platelet activation and chemotaxis and causes uncoagulable blood by fibrinogen depletion; Lonomia obliqua [Fritzen 2005]
- the enzyme does not show fibrinogen-clotting, platelet-aggregating, fibrinogenolytic and factor X activating activities. Very low amidolytic activity as detected by the hydrolysis of the chromogenic substrates D-Phe-Pip-Arg-4-naphthyl amide and D-Val-Leu-Lys-4-naphthylamide; Bothrops cotiara [Kitano 2013]
- prothrombin + H2O -> ?; Oxyuranus scutellatus [Speijer 1986, Walker 1980]
- prothrombin + H2O -> ? (ecarin converts prothrombin to thrombin also if the prothrombin is not gamma-carboxylated); Echis carinatus [Loevgren 2013]
- prothrombin + H2O -> active thrombin + thrombin fragment 1 + prothrombin 1 (cotiarinase is a snake venom serine proteinase that generated thrombin upon incubation with prothrombin, limited proteolysis of this protein to release prothrombin 1, fragment 1 and thrombin); Bothrops cotiara [Kitano 2013]

Substrates and products:
- amidolytic activity; Oxyuranus scutellatus [Speijer 1986]
- no hydrolysis of: benzoyl-Phe-Arg 4-nitroanilide, D-Val-Leu-Lys 4-nitroanilide; Oxyuranus scutellatus [Walker 1980]
- benzoyl-Ile-Glu-Gly-Arg 4-nitroanilide + H2O -> benzoyl-Ile-Glu-Gly-Arg + 4-nitroaniline; Oxyuranus scutellatus [Walker 1980]
- Factor Xa-specific substrates + H2O -> ?; Oxyuranus scutellatus [Speijer 1986]
- Meizothrombin + H2O -> ? (des fragment 1); Oxyuranus scutellatus [Walker 1980]
- Prethrombin 1 + H2O -> ?; Oxyuranus scutellatus [Walker 1980]
- Prethrombin 2 + H2O -> ?; Oxyuranus scutellatus [Walker 1980]
- prethrombin-1 + H2O -> ?; Oxyuranus scutellatus [Chen 2004]
- prothrombin + H2O -> alpha-thrombin + ? (cleavage at positions Arg271-Thr272 and Arg320-Ile321); Bothrops cotiara [Senis 2006]
- prothrombin + H2O -> thrombin + ?; Oxyuranus scutellatus [Chen 2004]
- prothrombin + H2O -> thrombin + ? (intermediate products are fragments similar to prethrombin-2 and fragment 1.2); Lonomia obliqua [Reis 2006]
- prothrombin + H2O -> thrombin + inactive prothrombin fragments; Oxyuranus scutellatus [Monteiro 2000]
- prothrombin + H2O -> thrombin + meizothrombin (cleavage of Arg274-Thr275 and Arg323-Ile324); Oxyuranus scutellatus [Speijer 1986]
- prothrombin + H2O -> thrombin + meizothrombin (conversion in absence of coagulation factor Va); Oxyuranus scutellatus [Speijer 1986]

Cofactors:
- ecarin is not dependent on any cofactors; Echis carinatus [Loevgren 2013]
- the enzyme from Bothrops cotiara venom activates prothrombin in the absence of the typical co-factors required for the specific cleavage of prothrombin; Bothrops cotiara [Kitano 2013]

Metals and ions:
- Ca2+ (+ phospholipid, stimulates); Oxyuranus scutellatus [Speijer 1986]
- Ca2+ (activating); Pseudonaja textilis [Filippovich 2005]
- Ca2+ (required); Bothrops cotiara [Senis 2006]
- Zn2+ (Zn-metalloprotease); Echis carinatus [Loevgren 2013]

Activators (+):
- Phospholipid (+ Ca2+, stimulates); Oxyuranus scutellatus [Speijer 1986]
- Phospholipid (stimulates activation of both prothrombin and prethrombin 2, activation of prethrombin 1 is insensitive); Oxyuranus scutellatus [Walker 1980]
- Prothrombin fragment 2 (stimulates activation of prethrombin 2); Oxyuranus scutellatus [Walker 1980]

Inhibitors (-):
- hydrolysis of benzoyl-Ile-Glu-Gly-Arg 4nitroanilide is insensitive to: diisopropyl fluorophosphate, antithrombin III, chicken ovomucoid trypsin inhibitor, EDTA, 1,10-phenanthroline, activated protein C; Oxyuranus scutellatus [Walker 1980]
- not inhibitory: phenylmethyl sulfonylfluoride; Bothrops cotiara [Senis 2006]
- benzamidine (inhibits hydrolysis of benzoyl-Ile-Glu-Gly-Arg 4-nitroanilide); Oxyuranus scutellatus [Walker 1980]
- bothrojaracin (inhibits prothrombin activation); Oxyuranus scutellatus [Monteiro 2000]
- Bovine pancreas trypsin inhibitor (inhibits hydrolysis of benzoyl-Ile-Glu-Gly-Arg 4-nitroanilide); Oxyuranus scutellatus [Walker 1980]
- EDTA (5 mM, complete inhibition); Bothrops cotiara [Senis 2006]
- hirudin54-65(SO-3)-; Oxyuranus scutellatus [Chen 2004]
- Inhibitor present in the venom of Oxyuranus scutellatus (inhibits hydrolysis of benzoyl-Ile-Glu-Gly-Arg 4-nitroanilide); Oxyuranus scutellatus [Walker 1980]
- NaCl (inhibits activation of prethrombin 2, no effect on reaction with meizothrombin); Oxyuranus scutellatus [Walker 1980]
- Nalpha-p-toluenesulfonyl-L-Arg methyl ester (inhibits hydrolysis of benzoyl-Ile-Glu-Gly-Arg 4-nitroanilide); Oxyuranus scutellatus [Walker 1980]
- NaSCN (bovine factor Va restores activity; reduces ability to activate prothrombin but has no effect on amidolytic activity); Oxyuranus scutellatus [Speijer 1986]
- phenyl methyl sulfonylfluoride (complete inhibition); Lonomia obliqua [Reis 2006]
- S2238 (noncompetitive); Bothrops cotiara [Senis 2006]
- Soybean trypsin inhibitor (inhibits hydrolysis of benzoyl-Ile-Glu-Gly-Arg 4-nitroanilide); Oxyuranus scutellatus [Walker 1980]

KM:
- 0.0022 mM for prethrombin-1 (pH 7.5); Oxyuranus scutellatus [Chen 2004]
- 0.0127 mM for prothrombin (22°C, pH 7.4, presence of S2238); Bothrops cotiara [Senis 2006]
- 0.0177 mM for prothrombin (22°C, pH 7.4); Bothrops cotiara [Senis 2006]
- 0.166 mM for prothrombin; Oxyuranus scutellatus [Speijer 1986]
- 0.5 mM for prothrombin (pH 7.5); Oxyuranus scutellatus [Chen 2004]

kcat:
- 0.00015 s-1 for prothrombin (22°C, pH 7.4, presence of S2238); Bothrops cotiara [Senis 2006]
- 0.00027 s-1 for prothrombin (22°C, pH 7.4); Bothrops cotiara [Senis 2006]
- 1200 s-1 for prothrombin (pH 7.5); Oxyuranus scutellatus [Chen 2004]

Function:
- physiological function (apart from the natural activation pathway, human prothrombin can also be activated by prothrombin activators in snake venoms. Ecarin is not dependent on any cofactors, but generates meizothrombin); Echis carinatus [Loevgren 2013]
- physiological function (thrombin is generated from prothrombin through cleavage at two sites by the prothrombinase complex. Prothrombinase is composed of a protease, factor Xa, and a cofactor, factor Va, which interact on negatively charged phospholipid surfaces and cleave prothrombin into thrombin 300000times faster than factor Xa alone The enzyme is responsible for the balance between bleeding and thrombosis); Homo sapiens [Pomowski 2014]

Localisation:
- extracellular; Echis carinatus [Loevgren 2013]
- extracellular (from venom); Bothrops cotiara [Kitano 2013]

Source tissue:
- bristle; Lonomia obliqua [Fritzen 2005, Reis 2006]
- venom; Oxyuranus scutellatus, Bothrops cotiara, Pseudonaja textilis, Echis carinatus [Speijer 1986, Walker 1980, Senis 2006, Rao 2004, Kitano 2013, Loevgren 2013]

Post-translational modification:
- gamma-carboxylation of glutamic acid residues of enzyme light chain; Pseudonaja textilis [Filippovich 2005]
- glycoprotein (Ser52 and Asn45 of the light and heavy chains are glycosylated in pseutarin catalytic subunit); Pseudonaja textilis [Rao 2004]
- proteolytic modification (sequence contains an 16-amino acid N-terminal signal peptide that is cleaved during secretion); Lonomia obliqua [Reis 2006]

Subunits:
- catalytic subunit consists of a 22-residue signal peptide, 18-residue propetide, and a mature protein of 409 amino acids; Pseudonaja textilis [Rao 2004]
- x * 110000 + x * 80000 + 2 disulfide-linked polypeptides of MW 30000 (one or both of these contain the active site), Oxyuranus scutellatus, SDS-PAGE after reduction with 2-mercaptoethanol; Oxyuranus scutellatus [Speijer 1986]
- x * 22500, proprotein, x * 20800, mature protein, calculated; Lonomia obliqua [Reis 2006]
- x * 22931, mass spectroscopy, x * 23000, SDS-PAGE; Bothrops cotiara [Senis 2006]
- x * 29000, SDS-PAGE; Bothrops cotiara [Kitano 2013]
- x * 32000, heavy chain, SDS-PAGE; Pseudonaja textilis [Filippovich 2005]
- x * 69000, SDS-PAGE; Lonomia obliqua [Fritzen 2005]
- oligomer (1 * 50000 + x * ?, catalytically active subunit, SDS-PAGE); Oxyuranus scutellatus [Chen 2004]

Molecular weight:
- 110000 Da (x * 110000 + x * 80000 + 2 disulfide-linked polypeptides of MW 30000 (one or both of these contain the active site), Oxyuranus scutellatus, SDS-PAGE after reduction with 2-mercaptoethanol); Oxyuranus scutellatus [Speijer 1986]
- 20800 Da (x * 22500, proprotein, x * 20800, mature protein, calculated); Lonomia obliqua [Reis 2006]
- 220000 Da; Oxyuranus scutellatus [Monteiro 2000]
- 220000 Da (gel filtration); Oxyuranus scutellatus [Chen 2004]
- 22500 Da (x * 22500, proprotein, x * 20800, mature protein, calculated); Lonomia obliqua [Reis 2006]
- 22931 Da (x * 22931, mass spectroscopy, x * 23000, SDS-PAGE); Bothrops cotiara [Senis 2006]
- 23000 Da (x * 22931, mass spectroscopy, x * 23000, SDS-PAGE); Bothrops cotiara [Senis 2006]
- 29000 Da (x * 29000, SDS-PAGE); Bothrops cotiara [Kitano 2013]
- 300000 Da (Oxyuranus scutellatus, nondenaturing PAGE); Oxyuranus scutellatus [Speijer 1986]
- 32000 Da (x * 32000, heavy chain, SDS-PAGE); Pseudonaja textilis [Filippovich 2005]
- 50000 Da (1 * 50000 + x * ?, catalytically active subunit, SDS-PAGE); Oxyuranus scutellatus [Chen 2004]
- 69000 Da (x * 69000, SDS-PAGE); Lonomia obliqua [Fritzen 2005]
- 80000 Da (x * 110000 + x * 80000 + 2 disulfide-linked polypeptides of MW 30000 (one or both of these contain the active site), Oxyuranus scutellatus, SDS-PAGE after reduction with 2-mercaptoethanol); Oxyuranus scutellatus [Speijer 1986]

pH optimum:
- 7.4 (assay at); Echis carinatus [Loevgren 2013]
- 7.5-8 (hydrolysis of benzoyl-Ile-Glu-Gly-Arg 4-nitroanilide); Oxyuranus scutellatus [Walker 1980]
- 8 (assay at); Bothrops cotiara [Kitano 2013]

Temperature optimum:
- 37 °C (assay at); Bothrops cotiara, Echis carinatus [Kitano 2013, Loevgren 2013]

Crystal structure:
- crystal structure homology modelling using the crystal structure of Pseutarin C, structure analysis; Homo sapiens [Pomowski 2014]

Purification:
- native enzyme from venom by gel filtration and cation exchange chromatography to homogeneity; Bothrops cotiara [Kitano 2013]
- partially; Oxyuranus scutellatus [Chen 2004]

Application:
- medicine (the enzyme has potential therapeutic application in pathological conditions where the controlled activation of prothrombin is desirable); Bothrops cotiara [Kitano 2013]

Names used:
- cotiaractivase; Bothrops cotiara [Senis 2006]
- cotiarinase; Bothrops cotiara [Kitano 2013]
- ecarin; Echis carinatus [Loevgren 2013]
- Lopap; Lonomia obliqua [Fritzen 2005]
- prothrombin activator; Oxyuranus scutellatus, Echis carinatus [Monteiro 2000, Loevgren 2013]
- pseutarin C; Pseudonaja textilis [Rao 2004]
- scuterin; Oxyuranus scutellatus [Monteiro 2000]

References:
[Speijer 1986] Speijer, H.; Govers-Riemslag, J.W.P.; Zwaal, R.F.A.; Rosing, J. Prothrombin activation by an activator from the venom of Oxyuranus scutellatus (Taipan snake) (1986), J. Biol. Chem., 261, 13258-13267.
[Walker 1980] Walker, F.J.; Owen, W.G.; Esmon, C.T. Characterization of the prothrombin activator from the venom of Oxyuranus scutellatus scutellatus (taipan venom) (1980), Biochemistry, 19, 1020-1023.
[Monteiro 2000] Monteiro, R.Q.; Zingali, R.B. Inhibition of prothrombin activation by bothrojaracin, a C-type lectin from Bothrops jararaca venom (2000), Arch. Biochem. Biophys., 382, 123-128.
[Doorty 1997] Doorty, K.B.; Bevan, S.; Wadsworth, J.D.; Strong, P.N. A novel small conductance Ca2+-activated K+ channel blocker from Oxyuranus scutellatus taipan venom. Re-evaluation of taicatoxin as a selective Ca2+ channel probe (1997), J. Biol. Chem., 272, 19925-19930.
[Chen 2004] Chen, L.; Rezaie, A.R. Proexosite-1-dependent recognition and activation of prothrombin by taipan venom (2004), J. Biol. Chem., 279, 17869-17874.
[Fritzen 2005] Fritzen, M.; Flores, M.P.; Reis, C.V.; Chudzinski-Tavassi, A.M. A prothrombin activator (Lopap) modulating inflammation, coagulation and cell survival mechanisms (2005), Biochem. Biophys. Res. Commun., 333, 517-523.
[Reis 2006] Reis, C.V.; Andrade, S.A.; Ramos, O.H.; Ramos, C.R.; Ho, P.L.; Batista, I.D.; Chudzinski-Tavassi, A.M. Lopap, a prothrombin activator from Lonomia obliqua belonging to the lipocalin family: recombinant production, biochemical characterization and structure-function insights (2006), Biochem. J., 398, 295-302.
[Senis 2006] Senis, Y.A.; Kim, P.Y.; Fuller, G.L.; Garcia, A.; Prabhakar, S.; Wilkinson, M.C.; Brittan, H.; Zitzmann, N.; Wait, R.; Warrell, D.A.; Watson, S.P.; Kamiguti, A.S.; Theakston, R.D.; Nesheim, M.E.; Laing, G.D. Isolation and characterization of cotiaractivase, a novel low molecular weight prothrombin activator from the venom of Bothrops cotiara (2006), Biochim. Biophys. Acta, 1764, 863-871.
[Filippovich 2005] Filippovich, I.; Sorokina, N.; St Pierre, L.; Flight, S.; de Jersey, J.; Perry, N.; Masci, P.P.; Lavin, M.F. Cloning and functional expression of venom prothrombin activator protease from Pseudonaja textilis with whole blood procoagulant activity (2005), Br. J. Haematol., 131, 237-246.
[Rao 2004] Rao, V.S.; Swarup, S.; Manjunatha Kini, R. The catalytic subunit of pseutarin C, a group C prothrombin activator from the venom of Pseudonaja textilis, is structurally similar to mammalian blood coagulation factor Xa (2004), Thromb. Haemost., 92, 509-521.
[Kitano 2013] Kitano, E.S.; Garcia, T.C.; Menezes, M.C.; Tashima, A.K.; Zelanis, A.; Serrano, S.M. Cotiarinase is a novel prothrombin activator from the venom of Bothrops cotiara (2013), Biochimie, 95, 1655-1659.
[Loevgren 2013] Loevgren, A. Recombinant snake venom prothrombin activators (2013), Bioengineered, 4, 153-157.
[Pomowski 2014] Pomowski, A.; Ustok, F.I.; Huntington, J.A. Homology model of human prothrombinase based on the crystal structure of Pseutarin C (2014), Biol. Chem., 395, 1233-1241.